Organism: Pseudomonas aeruginosa UCBPP-PA14
EC: 3.5.4.2

Function:
Catalyzes the hydrolytic deamination of adenine to hypoxanthine. Plays an important role in the purine salvage pathway and in nitrogen catabolism.

Enzyme or complex: adenosine deaminase (Adenine deaminase, PA14_01830, UniProt Q02UT0)